# Glycine regulon

Organism: Rhizobium sp. NGR234
Source: RegPrecise 3
Regulator type: RNA regulatory element
Size: 3 genes in 1 operons
Method: comparative genomics reconstruction; positions are relative to the first gene's start codon

Regulated operons:
- gcvT-gcvH-gcvP. Element: GACGATCTTGTTGGG... at 55 (score 59.8); CCGGTAGGACTCTGG... at 142 (score 46.9). Genes: gcvT (NGR_c15490): Aminomethyltransferase (glycine cleavage system T protein) (EC 2.1.2.10); gcvH (NGR_c15480): Glycine cleavage system H protein; gcvP (NGR_c15470): Glycine dehydrogenase [decarboxylating] (glycine cleavage system P1 protein) (EC 1.4.4.2) / Glycine dehydrogenase [decarboxylating] (glycine cleavage system P2 protein) (EC 1.4.4.2).

Biological process: Glycine metabolism
Effector: Glycine
Regulator family: RF00504
Regulog: Glycine - Rhizobiales
